Text mining of the figure suggests these Homo sapiens genes: TLR4, UNC93B1, TLR2, TLR9, TLR7, MYD88, IRF8, CD4

Caption: TLR11 and TLR12 are the first molecules to recognize TgPRF. TLR7 and TLR9 are receptors for detecting T. gondii RNA and genomic DNA, respectively. UNC93B1 binds to endolysosomal TLRs in the endoplasmic reticulum, and stimulation of TLRs activates MyD88-dependent signaling. The MyD88-dependent signaling pathway, which depends on the activation of IRF8, induces IL-12 production in DCs. TLR2, TLR4, and TLR9 play central roles in the production of IFN-γ. However, the production of IL-12 is induced by TLR11 and TLR12. Activated IL-2 induces the differentiation of CD4+ T cells into Th1 cells expressing T-bet, which is involved in IFN-γ production. In addition, the production of IL-2 and IL-21 by CD4+ T cells helps maintain memory CD8+ T cells
Paper: Exploring the potential of Toxoplasma gondii in drug development and as a delivery system. Chanjin Yoon, et al. Exp Mol Med. 2024 Feb;56(2). PMC10907749, F1
Pathway figure: Host immune responses to T. gondii infection
